3-hydroxy-2-methylpropanoyl-CoA(4-) (Homo sapiens): relations recorded in Recon X
These relations were computed from reaction records, so a cited paper may support only one of the underlying steps.

3-hydroxy-2-methylpropanoyl-CoA(4-) is produced from methacrylyl-CoA [PMID 10671535, 12467702].
3-hydroxy-2-methylpropanoyl-CoA(4-) is used to produce 3-hydroxyisobutyrate [PMID 8188708, 11580916]; coenzyme A(4-) [PMID 8188708, 11580916].